Organism: Homo sapiens

Subunits
Tuberin (TSC2, UniProt P49815)
Hamartin (TSC1, UniProt Q92574). In complex with TSC2, inhibits the nutrient-mediated or growth factor-stimulated phosphorylation of S6K1 and EIF4EBP1 by negatively regulating mTORC1 signaling (PubMed:12271141, PubMed:28215400). Seems not to be required for TSC2 GAP activity towards RHEB (PubMed:15340059). Implicated as a tumor suppressor. Involved in microtubule-mediated protein transport, but this seems to be due to unregulated mTOR signaling (By similarity). Acts as a co-chaperone for HSP90AA1 facilitating HSP90AA1 chaperoning of protein clients such as kinases, TSC2 and glucocorticoid receptor NR3C1 (PubMed:29127155). Increases ATP binding to HSP90AA1 and inhibits HSP90AA1 ATPase activity (PubMed:29127155). Competes with the activating co-chaperone AHSA1 for binding to HSP90AA1, thereby providing a reciprocal regulatory mechanism for chaperoning of client proteins (PubMed:29127155). Recruits TSC2 to HSP90AA1 and stabilizes TSC2 by preventing the interaction between TSC2 and ubiquitin ligase HERC1 (PubMed:16464865, PubMed:29127155).

Enzyme or complex: Tuberous sclerosis complex